D-Alanine metabolism in Geobacillus icigianus
Subsystem of Kulyashov2020 - Genome-Scale Metabolic Model for Geobacillus icigianus (BioModels BIOMD0000001091), a genome-scale metabolic model of Geobacillus icigianus. It holds 3 reactions and 4 genes.
The model assigns no subsystems; reactions are grouped by the KEGG pathway of their KEGG reaction, so a group may be only a fragment of its pathway.

reaction | equation | compartment | EC | gene rule | PMID
ALARi: alanine racemase | L-Alanine <=> D-Alanine | cytosol | 5.1.1.1 | EP10_18865 and KFX30902.1 | -
ALATA_D: D-Alanine:2-oxoglutarate aminotransferase | 2-Oxoglutarate + D-Alanine <=> D-Glutamate + Pyruvate | cytosol | 2.6.1.21 | EP10_07705 and KFX33978.1 | -
ALAALA: D-alanine:D-alanine ligase (ADP-forming) | 2 D-Alanine + ATP => ADP + Ala-Ala + H+ + Phosphate | cytosol | 6.3.2.4 | - | -